MNXR123529: 3-cis,cis-delta13,25-3-hydroxyC44:2-[acyl-carrier protein] dehydratase

Reaction: O-[S-(3R-hydroxy-13Z,25Z-tetratetracontadienoylpantetheine)-4'-phosphoryl]-L-serine residue = O-[S-(2E,13Z,25Z-tetratetracontatrienoylpantetheine)-4'-phosphoryl]-L-serine residue + H2O
Mass and charge balanced.
EC numbers: 4.2.1.M1

The same reaction in each source database:
- MetaCyc RXN1G-294: a cis,cis-delta13,25-3-hydroxyC44:2-[acp] => a trans-delta2-cis,cis-delta13,25-C44:3-[acp] + H2O
- ModelSEED rxn26613 (3-cis,cis-delta13,25-3-hydroxyC44:2-[acyl-carrier protein] dehydratase; RXN1G-294.c): a cis,cis-delta13,25-3-hydroxyC44:2-[acp] = H2O + a trans-delta2-cis,cis-delta13,25-C44:3-[acp]
